Locomotory exploration behavior enabled by disc1 Drer
GO-CAM causal activity model. Organism: Danio rerio.
Gene products: disc1

Activities:
1. activity of disc1 [PMID 37416451]
   is causally upstream of or within swimming behavior [PMID 37416451]
2. activity of disc1 [PMID 37416451]
   is causally upstream of or within behavioral fear response [PMID 37416451]
3. activity of disc1 [PMID 37416451]
   is causally upstream of or within locomotory exploration behavior [PMID 37416451]
4. activity of disc1 [PMID 37416451]
   is causally upstream of or within social behavior [PMID 37416451]